Biosynthetic pathway to the novel salinosporamide A PKS extender unit chloroethylmalonyl-CoA (47) from (S)-adenosyl-L-methionine (48)
PMC3103133
